# Ass1 (argininosuccinate synthetase 1)

Organism: Mus musculus
Source: PhosphoSitePlus regulatory sites

Modified sites with a known effect (1):
- Y87 phosphorylation: SALYEDRyLLGTSLA | domain Arginosuc_synth | function: enzymatic activity, induced | process: transcription, induced; signaling pathway regulation | note: regulates JAK2-STAT1 signaling | PMID 35016033

Protein type: Amino Acid Metabolism - alanine, aspartate and glutamate; Amino Acid Metabolism - arginine and proline; EC 6.3.4.5; Endoplasmic reticulum; Ligase; Mitochondrial
UniProt: P16460
